unm_tj218 (ZFIN:ZDB-GENE-070117-419)
GO-CAM causal activity model. Organism: Danio rerio.

Annotated activities:
- ZDB-GENE-070117-419 acts causally upstream of or within pigmentation [PMID 9007256]